Organism: Homo sapiens
Source: DisGeNet, disease

Members (12):
1. ACVR2A, ARID1A, BAX, BRAF, HDAC2, MSH3, MSH6, MTHFR, SETD2, TARBP2, TGFBR2, XPO5

Category: Replication Error Phenotype